Methacycline (PW124339)

Organism: Homo sapiens
Category: Drug Action

Compounds and other labels in the diagram:
Bacterial Ribosome; Elongation; Methacycline; Peptide

Summary:
Methacycline is a tetracycline antibiotic. Similar to other tetracyclines, it has a wide spectrum of antimicrobial action. It is active against most Gram-positive bacteria (pneumococci, streptococci, staphylococci) and Gram-negative bacteria (E. coli, salmonella, shigella, etc.), and towards agents causing onithosis, psittacosis, trachoma, and some Protozoa. Like other tetracyclines, the general usefulness of methacycline has been reduced with the onset of bacterial resistance.Methacycline, a tetracycline antibiotic, is a protein synthesis inhibitors, inhibiting the binding of aminoacyl-tRNA to the mRNA-ribosome complex. Methacycline inhibits cell growth by inhibiting translation. It binds to the 16S part of the 30S ribosomal subunit and prevents the amino-acyl tRNA from binding to the A site of the ribosome. The binding is reversible in nature. Tetracyclines also have been found to inhibit matrix metalloproteinases. This mechanism does not add to their antibiotic effects, but has led to extensive research on chemically modified tetracyclines or CMTs (like incyclinide) for the treatmet of rosacea, acne, and various types of neoplasms.

References:
PMID 29126136